Text mining of the figure suggests these Homo sapiens genes: NDUFA13, LAMP1, RILP, EGFR

Caption: Signaling pathway underlying the regulation of vacuolar protein sorting 34 (Vps34) on hepatocellular carcinoma (HCC) invasion. A schematic drawing of the two mechanisms of Vps34 in inhibiting the HCC invasion by regulating the endosome-lysosome system. (A) When Vps34 is sufficient. Vps34 could promote lysosomal juxtanuclear accumulation through Rab7–Rab7-interacting lysosomal protein (RILP) pathway (red arrow), thus less lysosomal peripheral transportation reduced the secretion of exosomes, degradation of extracellular matrix (ECM) and invasion (red cross). (B) When Vps34 is deficient. Vps34 deficiency reduced endocytic degradation (red cross) and promoted the Rab11 mediated endocytic recycling of cell surface receptors, such as epidermal growth factor receptor (EGFR) (red arrow), inducing the activation of downstream signaling and invasion. RTK, receptor tyrosine kinase.
Paper: Vps34 Inhibits Hepatocellular Carcinoma Invasion by Regulating Endosome-Lysosome Trafficking via Rab7-RILP and Rab11. Chenyang Qi, et al. Cancer Res Treat. 2022 Jan;54(1):182-198. PMC8756109, F7
Pathway figure: Vps34 Inhibits Hepatocellular Carcinoma Invasion by Regulating Endosome-Lysosome Trafficking via Rab7-RILP and Rab11
